Epcoritamab (USAN/INN)
KEGG drug D12368
Also called: Epcoritamab (genetical recombination) (JAN); Epcoritamab-bysp; Epkinly (TN); Tepkinly (TN)

Properties
  Formula: C6471H9999N1735O2007S44
  Exact mass: 145533.1407
  Mol weight: 145622.99
  Type: Peptide Bispecific antibody
  Sequence: (A chain) EVKLVESGGG LVQPGGSLRL SCAASGFTFN TYAMNWVRQA PGKGLEWVAR IRSKYNNYAT YYADSVKDRF TISRDDSKSS LYLQMNNLKT EDTAMYYCVR HGNFGNSYVS WFAYWGQGTL VTVSSASTKG PSVFPLAPSS KSTSGGTAAL GCLVKDYFPE PVTVSWNSGA LTSGVHTFPA VLQSSGLYSL SSVVTVPSSS LGTQTYICNV NHKPSNTKVD KRVEPKSCDK THTCPPCPAP EFEGGPSVFL FPPKPKDTLM ISRTPEVTCV VVAVSHEDPE VKFNWYVDGV EVHNAKTKPR EEQYNSTYRV VSVLTVLHQD WLNGKEYKCK VSNKALPAPI EKTISKAKGQ PREPQVYTLP PSREEMTKNQ VSLTCLVKGF YPSDIAVEWE SNGQPENNYK TTPPVLDSDG SFLLYSKLTV DKSRWQQGNV FSCSVMHEAL HNHYTQKSLS LSPG (B chain) EVQLVESGGG LVQPDRSLRL SCAASGFTFH DYAMHWVRQA PGKGLEWVST ISWNSGTIGY ADSVKGRFTI SRDNAKNSLY LQMNSLRAED TALYYCAKDI QYGNYYYGMD VWGQGTTVTV SSASTKGPSV FPLAPSSKST SGGTAALGCL VKDYFPEPVT VSWNSGALTS GVHTFPAVLQ SSGLYSLSSV VTVPSSSLGT QTYICNVNHK PSNTKVDKRV EPKSCDKTHT CPPCPAPEFE GGPSVFLFPP KPKDTLMISR TPEVTCVVVA VSHEDPEVKF NWYVDGVEVH NAKTKPREEQ YNSTYRVVSV LTVLHQDWLN GKEYKCKVSN KALPAPIEKT ISKAKGQPRE PQVYTLPPSR EEMTKNQVSL TCLVKGFYPS DIAVEWESNG QPENNYKTTP PVLDSDGSFF LYSRLTVDKS RWQQGNVFSC SVMHEALHNH YTQKSLSLSP G (C chain) QAVVTQEPSF SVSPGGTVTL TCRSSTGAVT TSNYANWVQQ TPGQAFRGLI GGTNKRAPGV PARFSGSLIG DKAALTITGA QADDESIYFC ALWYSNLWVF GGGTKLTVLG QPKAAPSVTL FPPSSEELQA NKATLVCLIS DFYPGAVTVA WKADSSPVKA GVETTTPSKQ SNNKYAASSY LSLTPEQWKS HRSYSCQVTH EGSTVEKTVA PTECS (D chain) EIVLTQSPAT LSLSPGERAT LSCRASQSVS SYLAWYQQKP GQAPRLLIYD ASNRATGIPA RFSGSGSGTD FTLTISSLEP EDFAVYYCQQ RSNWPITFGQ GTRLEIKRTV AAPSVFIFPP SDEQLKSGTA SVVCLLNNFY PREAKVQWKV DNALQSGNSQ ESVTEQDSKD STYSLSSTLT LSKADYEKHK VYACEVTHQG LSSPVTKSFN RGEC (Disulfide bridge: A22-A98, A152-A208, A228-C214, A234-B231, A237-B234, A269-A329, A375-A433, B22-B96, B149-B205, B225-D214, B266-B326, B372-B430, C22-C90, C137-C196, D23-D88, D134-D194)

Efficacy
  Antineoplastic

Diseases
  Diffuse large B-cell lymphoma, not otherwise specified
  High-grade B-cell lymphoma

Targets
  CD3E
  CD20

Pathways of the targets
  Hematopoietic cell lineage (hsa04640)
  Th1 and Th2 cell differentiation (hsa04658)
  Th17 cell differentiation (hsa04659)
  T cell receptor signaling pathway (hsa04660)

Classification
  Anatomical Therapeutic Chemical (ATC) classification > L ANTINEOPLASTIC AND IMMUNOMODULATING AGENTS > L01 ANTINEOPLASTIC AGENTS > L01F MONOCLONAL ANTIBODIES AND ANTIBODY DRUG CONJUGATES > L01FX Other monoclonal antibodies and antibody drug conjugates > L01FX27 Epcoritamab
  USP drug classification > Antineoplastics > Monoclonal Antibody/Antibody-Drug Conjugate > Anti-CD3/CD20 Antibodies > Epcoritamab
  Therapeutic category of drugs in Japan > 4  Agents affecting cellular function > 42  Antineoplastics > 429  Miscellaneous > 4291  Other Antitumors
  Target-based classification of drugs > Cell surface molecules and ligands > Other cell surface molecules > CD molecules > CD3E
  Target-based classification of drugs > Cell surface molecules and ligands > Other cell surface molecules > CD molecules > CD20
  New drug approvals in the USA [br08319.html] > New molecular entities and new therapeutic biological products
  New drug approvals in Europe [br08329.html] > European public assessment reports (EPAR) authorised medicine
  New drug approvals in Japan [br08318.html] > Drugs with new active ingredients
  New drug approvals in the USA, Europe and Japan [br08328.html] > Approval dates by FDA, EMA and PMDA

Comment
  Therapeutic category: 4291
  ATC code: L01FX27
  Product: D12368<JP/US>

Cross-references
  CAS: 2134641-34-0
  PubChem: 497620781
